RHEA:11256: limonoid glucosyltransferase

Enzyme classification: EC 2.4.1.210, limonoid glucosyltransferase
Equation: limonin + UDP-alpha-D-glucose + H2O = limonin 17-beta-D-glucoside + UDP + 2 H(+)
Left side:
- limonin: CHEBI:16226; formula C26H30O8, charge 0; SMILES CC1(C)O[C@H]2CC(=O)OC[C@]23[C@H]2CC[C@@]4(C)[C@H](c5ccoc5)OC(=O)[C@H]5O[C@]54[C@]2(C)C(=O)C[C@@H]13
- UDP-alpha-D-glucose [UDP-α-D-glucose(2−)]: CHEBI:58885; formula C15H22N2O17P2, charge -2; SMILES O=c1ccn([C@@H]2O[C@H](COP(=O)([O-])OP(=O)([O-])O[C@H]3O[C@H](CO)[C@@H](O)[C@H](O)[C@H]3O)[C@@H](O)[C@H]2O)c(=O)[nH]1
- H2O [water]: CHEBI:15377; formula H2O, charge 0; SMILES O
Right side:
- limonin 17-beta-D-glucoside [limonin 17-β-D-glucoside(1−)]: CHEBI:57626; formula C32H41O14, charge -1; SMILES CC1(C)O[C@H]2CC(=O)OC[C@]23[C@H]2CC[C@@](C)([C@@H](O[C@@H]4O[C@H](CO)[C@@H](O)[C@H](O)[C@H]4O)c4ccoc4)[C@@]4(O[C@@H]4C(=O)[O-])[C@]2(C)C(=O)C[C@@H]13
- UDP [UDP(3−)]: CHEBI:58223; formula C9H11N2O12P2, charge -3; SMILES O=c1ccn([C@@H]2O[C@H](COP(=O)([O-])OP(=O)([O-])[O-])[C@@H](O)[C@H]2O)c(=O)[nH]1
- 2 x H(+) [hydron]: CHEBI:15378; formula H, charge 1; SMILES [H+]
Reaction SMILES (left to right): [H][C@]12CC[C@@]3(C)[C@H](C4=COC=C4)OC(=O)[C@H]4O[C@]43[C@]1(C)C(=O)C[C@@]1([H])C(C)(C)O[C@@]3([H])CC(=O)OC[C@@]213.O=C1C=CN([C@@H]2O[C@H](COP(=O)([O-])OP(=O)([O-])O[C@H]3O[C@H](CO)[C@@H](O)[C@H](O)[C@H]3O)[C@@H](O)[C@H]2O)C(=O)N1.[H]O[H]>>[H][C@]12CC[C@@](C)([C@@H](O[C@@H]3O[C@H](CO)[C@@H](O)[C@H](O)[C@H]3O)C3=COC=C3)[C@@]3(O[C@@H]3C(=O)[O-])[C@]1(C)C(=O)C[C@@]1([H])C(C)(C)O[C@@]3([H])CC(=O)OC[C@@]213.O=C1C=CN([C@@H]2O[C@H](COP(=O)([O-])OP(=O)([O-])[O-])[C@@H](O)[C@H]2O)C(=O)N1.[H+].[H+]
Status: approved, chemically balanced.
Gene Ontology function: GO:0050645 limonoid glucosyltransferase activity
Cross-references: MetaCyc 2.4.1.210-RXN; KEGG R05325

Enzymes curated in Swiss-Prot (1 proteins, 1 organisms):
- Citrus unshiu (Satsuma mandarin) (Citrus nobilis var. unshiu): Limonoid UDP-glucosyltransferase (Q9MB73)

Literature: PMID:10713266
